Reduced-Flavoproteins (cpd28070) in ModelSEED biochemistry

formula C12H11N4O2R, charge 0; SMILES *N1c2cc(C)c(C)cc2Nc2c1[nH]c(=O)[nH]c2=O

Synonyms: a [reduced flavoprotein]

MetaCyc Reduced-Flavoproteins

Formed in:
- 3 H+ + Oxidized-Flavoproteins + 2 Cob-I-alamin-CblC <=> Reduced-Flavoproteins + 2 CPD-20917 (rxn42445)
- 3 H+ + 2 Cbl + Oxidized-Flavoproteins <=> 2 Vitamin B12r + Reduced-Flavoproteins (rxn42992)
Consumed in:
- O2 + Melatonin + Reduced-Flavoproteins <=> H2O + H+ + 6-Hydroxymelatonin + Oxidized-Flavoproteins (rxn21357, EC 1.14.14.1)
- O2 + Melatonin + Reduced-Flavoproteins <=> H2O + Formaldehyde + H+ + N-Acetylserotonin + Oxidized-Flavoproteins (rxn21358, EC 1.14.14.1)
- O2 + 1,5-Anhydro-D-mannitol + Reduced-Flavoproteins <=> H2O + H+ + MANNOSE + Oxidized-Flavoproteins (rxn23353, EC 1.14.14.1)
- O2 + Acetone + Reduced-Flavoproteins <=> H2O + H+ + Acetol + Oxidized-Flavoproteins (rxn25044, EC 1.14.14.1)
- O2 + p-Hydroxybenzaldehyde + Reduced-Flavoproteins <=> H2O + H+ + Protocatechualdehyde + Oxidized-Flavoproteins (rxn25202, EC 1.14.14.1)
- O2 + Nicotine + Reduced-Flavoproteins <=> H2O + H+ + 2'-hydroxynicotine + Oxidized-Flavoproteins (rxn26794, EC 1.14.14.1)
- O2 + cotinine + Reduced-Flavoproteins <=> H2O + H+ + trans-3'-hydroxycotinine + Oxidized-Flavoproteins (rxn26815, EC 1.14.14.1)
- O2 + cotinine + Reduced-Flavoproteins <=> H2O + H+ + 5'-hydroxycotinine + Oxidized-Flavoproteins (rxn26818, EC 1.14.14.1)
- O2 + cotinine + Reduced-Flavoproteins <=> H2O + H+ + N'-hydroxymethyl-norcotinine + Oxidized-Flavoproteins (rxn26825, EC 1.14.14.1)
- O2 + N'-hydroxymethyl-norcotinine + Reduced-Flavoproteins <=> H2O + demethylcotinine + Oxidized-Flavoproteins (rxn26836, EC 1.14.14.1)
- O2 + Bupropion + Reduced-Flavoproteins <=> H2O + H+ + hydroxybupropion + Oxidized-Flavoproteins (rxn26840, EC 1.14.14.1)
- O2 + Androstenedione + Reduced-Flavoproteins <=> H2O + H+ + 19-Hydroxyandrostenedione + Oxidized-Flavoproteins (rxn26974, EC 1.14.14.1)
- O2 + 19-Hydroxyandrostenedione + Reduced-Flavoproteins <=> 2 H2O + H+ + 19-Oxoandrostendione + Oxidized-Flavoproteins (rxn26975, EC 1.14.14.1)
- O2 + 19-Oxoandrostendione + Reduced-Flavoproteins <=> H2O + Formate + 2 H+ + Estrone + Oxidized-Flavoproteins (rxn26976, EC 1.14.14.1)
- O2 + Testosterone + Reduced-Flavoproteins <=> H2O + H+ + 19-Hydroxytestosterone + Oxidized-Flavoproteins (rxn26977, EC 1.14.14.1)
- O2 + 19-Hydroxytestosterone + Reduced-Flavoproteins <=> 2 H2O + H+ + 19-Oxotestosterone + Oxidized-Flavoproteins (rxn26978, EC 1.14.14.1)
- O2 + 19-Oxotestosterone + Reduced-Flavoproteins <=> H2O + Formate + 2 H+ + Estradiol + Oxidized-Flavoproteins (rxn26979, EC 1.14.14.1)
- Nicotine + Reduced-Flavoproteins <=> 5 H+ + (S)-1-(methylene-11C)-2-(3-pyridinyl)pyrrolidinium + Oxidized-Flavoproteins (rxn26993, EC 1.14.14.1)
- O2 + RH + Reduced-Flavoproteins <=> H2O + Alcohols + Oxidized-Flavoproteins (rxn27421, EC 1.14.14.1)
- Reduced-Flavoproteins + 2 CPD-20904 <=> 3 H+ + Oxidized-Flavoproteins + 2 CPD-20905 (rxn40736)
- Reduced-Flavoproteins + 2 [corrinoid adenosyltranferase]-cob(II)inamide <=> 3 H+ + Oxidized-Flavoproteins + 2 [corrinoid adenosyltranferase]-cob(I)inamide (rxn41511)
- 2 ATP + Reduced-Flavoproteins + 2 Cbi(II) <=> H+ + 2 Triphosphate + 2 Adenosyl cobinamide + Oxidized-Flavoproteins (rxn42230, EC 2.5.1.17)
- O2 + Diketol + Reduced-Flavoproteins <=> H2O + H+ + 2,22-Dideoxy-3-dehydroecdysone + Oxidized-Flavoproteins (rxn42414)
- Reduced-Flavoproteins + 2 cob(II)yrinate a,c-diamide-[corrinoid adenosyltranferase] <=> 3 H+ + Oxidized-Flavoproteins + 2 cob(I)yrinate a,c-diamide-[corrinoid adenosyltranferase] (rxn43649)
- 2 ATP + 5 H+ + 2 Protein-Histidines + Reduced-Flavoproteins + 2 CPD-20918 <=> 2 Triphosphate + 4 RH + Oxidized-Flavoproteins + 2 Holo-Base-off-His-on-Enzymes (rxn43665)
- 2 H2O + 2 ATP + 2 Vitamin B12r + Reduced-Flavoproteins <=> 2 Phosphate + 2 PPi + 3 H+ + 2 Calomide + Oxidized-Flavoproteins (rxn45407, EC 2.5.1.M19)
- 2 ATP + 5 H+ + 2 Protein-Histidines + Reduced-Flavoproteins + 2 CPD-20918 <=> 2 Triphosphate + 4 RH + Oxidized-Flavoproteins + 2 B12-Methylmalonyl-CoA-Mutase (rxn45878)
- 2 ATP + 2 Vitamin B12r + Reduced-Flavoproteins <=> H+ + 2 Calomide + 2 Triphosphate + Oxidized-Flavoproteins (rxn47003)
- 2 ATP + H+ + 2 Cob(II)yrinate diamide + Reduced-Flavoproteins <=> 2 Triphosphate + 2 Adenosyl cobyrinate diamide + Oxidized-Flavoproteins (rxn47890)